RHEA:70655: sarcosine(in) + H(+)(in) = sarcosine(out) + H(+)(out)

Left side:
- sarcosine [sarcosine zwitterion] (inside): CHEBI:57433; formula C3H7NO2, charge 0; SMILES C[NH2+]CC(=O)[O-]
- H(+) [hydron] (inside): CHEBI:15378; formula H, charge 1; SMILES [H+]
Right side:
- sarcosine [sarcosine zwitterion] (outside): CHEBI:57433; formula C3H7NO2, charge 0; SMILES C[NH2+]CC(=O)[O-]
- H(+) [hydron] (outside): CHEBI:15378; formula H, charge 1; SMILES [H+]
Reaction SMILES (left to right): C[NH2+]CC(=O)[O-].[H+]>>C[NH2+]CC(=O)[O-].[H+]
Status: approved, transport across a membrane, chemically balanced.

Enzymes curated in Swiss-Prot (3 proteins, 3 organisms):
- Mus musculus (Mouse): Slc36a2, Proton-coupled amino acid transporter 2 (Q8BHK3; experimental; PMID:15291811)
- Rattus norvegicus (Rat): Slc36a2, Proton-coupled amino acid transporter 2 (Q8K415; experimental; PMID:15644866)
- Homo sapiens (Human): SLC36A2, Proton-coupled amino acid transporter 2 (Q495M3; by similarity)

Literature: PMID:12893527, PMID:15291811
